Mitochondria dysfunction in CD8+ T cells as an important contributing factor for cancer development and a potential target for cancer treatment: a review
Mitochondria dysfunction in CD8+ T cells as an important contributing factor for cancer development and a potential target for cancer treatment: a review. Lu Zhang, et al. J Exp Clin Cancer Res. 2022;41:227. PMC9306053, F2

Mechanism of TME affecting the mitochondrial function of CD8+ T cells. (The red arrows indicate promotion, and the green arrows indicate inhibition) ①Glucose competition and lactic acid accumulation increase the glycolysis stress of CD8+ T cells. ②Hypoxia inhibits OXPHOS and increases oxidative stress. ③Released K+ and metabolic waste PEG2, and adenosine interfere with the activity of the mTOR pathway. ④Certain fatty acids can directly damage mitochondrial structures. ⑤Soluble Fas released from tumor cells activates mitochondria-mediated intrinsic apoptotic processes
